Regulon: PaaX regulon
Species: Serratia proteamaculans 568
Database: RegPrecise 3
Biological process: Phenylacetic acid degradation
Effector: Phenylacetyl-CoA
Regulator family: [Other]
Regulator locus tag: Spro_3083
Regulog: PaaX - Enterobacteriales
Regulator type: Transcription factor
Regulation mode: repressor
Size: 12 genes in 2 operons
Method: comparative genomics reconstruction; positions are relative to the first gene's start codon

Regulated operons:
Operon paaA-paaB-paaC-paaD-paaE-paaF-paaG-paaH-paaI-paaJ-paaK
  Sites: GAATTC-(28)-GTATCA at -307 (score 5.5); TGATTC-(28)-GAATCA at -53 (score 8.4)
  paaA (Spro_3072): Phenylacetic acid degradation protein paaA
  paaB (Spro_3073): Phenylacetic acid degradation protein paaB
  paaC (Spro_3074): Phenylacetic acid degradation protein paaC
  paaD (Spro_3075): Phenylacetic acid degradation protein paaD
  paaE (Spro_3076): Probable phenylacetic acid degradation NADH oxidoreductase paaE (EC 1.-.-.-)
  paaF (Spro_3077): Probable enoyl-CoA hydratase paaF (EC 4.2.1.17)
  paaG (Spro_3078): Probable enoyl-CoA hydratase paaG (EC 4.2.1.17)
  paaH (Spro_3079): 3-hydroxyacyl-CoA dehydrogenase PaaH (EC 1.1.1.-)
  paaI (Spro_3080): Phenylacetic acid degradation protein paaI
  paaJ (Spro_3081): Acetyl-CoA acetyltransferase (EC 2.3.1.9); Beta-ketoadipyl CoA thiolase (EC 2.3.1.-)
  paaK (Spro_3082): Phenylacetate-coenzyme A ligase (EC 6.2.1.30)
Operon paaZ
  Sites: TGATTC-(28)-GAATCA at -305 (score 8.4); TGATAC-(28)-GAATTC at -51 (score 5.6)
  paaZ (Spro_3071): Aldehyde dehydrogenase (EC 1.2.1.3), PaaZ
